Coenzyme A biosynthesis in Pseudomonas aeruginosa (strain UCBPP-PA14)

Class: Cofactor biosynthesis

Sub-pathway: CoA from (R)-pantothenate
Step 1 of 5: Type III pantothenate kinase, gene coaX (PA14_08630), UniProt Q02T96, EC 2.7.1.33
  (R)-pantothenate + ATP = (R)-4'-phosphopantothenate + ADP + H(+) [RHEA:16373]
  Cofactors: NH4(+), K(+)
  Location: Cytoplasm
  Function: Catalyzes the phosphorylation of pantothenate (Pan), the first step in CoA biosynthesis.
  Evidence for the pathway: by sequence model
Step 4 of 5: Phosphopantetheine adenylyltransferase, gene coaD (PA14_04760), UniProt Q02U51, EC 2.7.7.3
  (R)-4'-phosphopantetheine + ATP + H(+) = 3'-dephospho-CoA + diphosphate [RHEA:19801]
  Cofactors: Mg(2+)
  Location: Cytoplasm
  Function: Reversibly transfers an adenylyl group from ATP to 4'-phosphopantetheine, yielding dephospho-CoA (dPCoA) and pyrophosphate.
  Evidence for the pathway: by sequence model
